dodecanedioyl-CoA + O2 = (2E)-dodecenedioyl-CoA + H2O2
Rhea reaction RHEA:39071

Left side:
- dodecanedioyl-CoA [dodecanedioyl-CoA(5−)]: CHEBI:76315; formula C33H51N7O19P3S, charge -5; SMILES CC(C)(COP(=O)([O-])OP(=O)([O-])OC[C@H]1O[C@@H](n2cnc3c(N)ncnc32)[C@H](O)[C@@H]1OP(=O)([O-])[O-])[C@@H](O)C(=O)NCCC(=O)NCCSC(=O)CCCCCCCCCCC(=O)[O-]
- O2 [dioxygen]: CHEBI:15379; formula O2, charge 0; SMILES O=O
Right side:
- (2E)-dodecenedioyl-CoA [trans-2-dodecenedioyl-CoA(5−)]: CHEBI:76340; formula C33H49N7O19P3S, charge -5; SMILES CC(C)(COP(=O)([O-])OP(=O)([O-])OC[C@H]1O[C@@H](n2cnc3c(N)ncnc32)[C@H](O)[C@@H]1OP(=O)([O-])[O-])[C@@H](O)C(=O)NCCC(=O)NCCSC(=O)/C=C/CCCCCCCCC(=O)[O-]
- H2O2 [hydrogen peroxide]: CHEBI:16240; formula H2O2, charge 0; SMILES OO
Reaction SMILES (left to right): CC(C)(COP(=O)([O-])OP(=O)([O-])OC[C@H]1O[C@@H](N2C=NC3=C2N=CN=C3N)[C@H](O)[C@@H]1OP(=O)([O-])[O-])[C@@H](O)C(=O)NCCC(=O)NCCSC(=O)CCCCCCCCCCC(=O)[O-].O=O>>CC(C)(COP(=O)([O-])OP(=O)([O-])OC[C@H]1O[C@@H](N2C=NC3=C2N=CN=C3N)[C@H](O)[C@@H]1OP(=O)([O-])[O-])[C@@H](O)C(=O)NCCC(=O)NCCSC(=O)/C=C/CCCCCCCCC(=O)[O-].[H]OO[H]
Status: approved, chemically balanced.
Gene Ontology function: GO:0003997 acyl-CoA oxidase activity
Specific form of: a 2,3-saturated acyl-CoA + O2 = a (2E)-enoyl-CoA + H2O2 (RHEA:38959)

Literature: PMID:4062873, PMID:24075987, PMID:2705528
